Glycolysis
Source: PANTHER, through Pathway Commons. Organism: Homo sapiens.
Genes (17): ALDOA, BPGM, ENO1, ENO2, GAPDH, GPI, HK1, HK2, HKDC1, PFKL, PFKM, PGAM2, PGAM4, PGK1, PKLR, PKM, TPI1
Small molecules (12): 3-phosphoglyceric acid; ADP; ATP; D-glucose 6-phosphate; NAD(+); NADH; dihydroxyacetone phosphate; glucose; glyceraldehyde 3-phosphate; keto-D-fructose 6-phosphate; phosphoenolpyruvate; pyruvate
Pathway Commons derived these pairs by rule from the database's reactions. Any PMIDs belong to those reactions, and may not test the pair.

Relations between its molecules:
- ALDOA catalyses a step that precedes the step catalysed by GAPDH [PMID 183598, 2649152, 2793178, 3170585, 3355497, 6696436 and 5 more]; TPI1 [PMID 999838, 2649152, 3355497, 6434534, 6696436, 7717389 and 2 more].
- BPGM catalyses a step that precedes the step catalysed by ENO1 [PMID 1369209, 21045285]; ENO2 [PMID 5939, 254224, 2045099, 6626557, 21045285, 28245076 and 1 more].
- ENO1 catalyses a step that precedes the step catalysed by PKLR [PMID 1369209, 1896471, 2040271, 2462567, 3126495, 3208766 and 9 more]; PKM [PMID 1369209, 1854723, 1896471, 2040271, 2462567, 3126495 and 10 more].
- ENO2 catalyses a step that precedes the step catalysed by PKLR [PMID 5939, 1896471, 2040271, 2045099, 2462567, 3126495 and 13 more]; PKM [PMID 5939, 1854723, 1896471, 2040271, 2045099, 2462567 and 14 more].
- GAPDH catalyses a step that precedes the step catalysed by PGK1 [PMID 183598, 1278465, 2793178, 3170585, 3453121, 5009693 and 7 more].
- GPI catalyses a step that precedes the step catalysed by PFKL [PMID 819039, 2241164, 8530082, 19064002, 22923583]; PFKM [PMID 819039, 2241164, 4241008, 8530082, 19064002].
- Each of HK1, HK2, HKDC1 catalyses a step that precedes the step catalysed by GPI [PMID 2241164, 8530082, 19064002].
- PFKL catalyses a step that precedes the step catalysed by ALDOA [PMID 2649152, 2960695, 3355497, 6444721, 6451249, 6696436 and 4 more].
- PFKM catalyses a step that precedes the step catalysed by ALDOA [PMID 2649152, 2960695, 3355497, 4241008, 6444721, 6451249 and 4 more].
- PGAM2 catalyses a step that precedes the step catalysed by ENO1 [PMID 1369209, 2462567, 2543188, 2846554, 3208766, 3529090 and 6 more]; ENO2 [PMID 2045099, 2462567, 2543188, 2846554, 3208766, 3529090 and 6 more].
- PGAM4 catalyses a step that precedes the step catalysed by ENO1, ENO2.
- PGK1 catalyses a step that precedes the step catalysed by BPGM [PMID 254224, 8440681, 15949708, 17052986, 18463139, 21045285 and 2 more]; PGAM2 [PMID 1278465, 2543188, 2846554, 3453121, 4827367, 5009693 and 5 more]; PGAM4.
- TPI1 catalyses a step that precedes the step catalysed by GAPDH [PMID 999838, 3170585].
- D-glucose 6-phosphate is consumed under control of GPI.
- keto-D-fructose 6-phosphate is consumed under control of PFKL, PFKM.
- dihydroxyacetone phosphate is consumed under control of TPI1.
- ADP is consumed under control of PGK1, PKLR, PKM.
- 3-phosphoglyceric acid is consumed under control of BPGM, PGAM2, PGAM4.
- glyceraldehyde 3-phosphate is consumed under control of GAPDH.
- glucose is consumed under control of HK1, HK2, HKDC1.
- phosphoenolpyruvate is consumed under control of PKLR [PMID 8967971, 10585400]; PKM [PMID 8967971, 10585400, 25388478].
- D-glucose 6-phosphate is used to produce keto-D-fructose 6-phosphate.
- dihydroxyacetone phosphate is used to produce glyceraldehyde 3-phosphate.
- ADP is used to produce 3-phosphoglyceric acid, ATP, pyruvate.
- NADH is used to produce NAD(+).
- glyceraldehyde 3-phosphate is used to produce dihydroxyacetone phosphate.
- glucose is used to produce D-glucose 6-phosphate.
- phosphoenolpyruvate is used to produce pyruvate [PMID 1009117, 7154942, 8967971, 10585400]; ATP.
- ALDOA controls production of dihydroxyacetone phosphate, glyceraldehyde 3-phosphate.
- ENO1 controls production of phosphoenolpyruvate.
- ENO2 controls production of phosphoenolpyruvate [PMID 5939, 6626557].
- GPI controls production of keto-D-fructose 6-phosphate.
- Each of HK1, HK2, HKDC1 controls production of D-glucose 6-phosphate.
- PGK1 controls production of 3-phosphoglyceric acid, ATP.
- PKLR controls production of pyruvate [PMID 1896471, 2040271, 3126495, 8967971, 10585400, 11960989 and 4 more]; ATP.
- PKM controls production of pyruvate [PMID 1854723, 1896471, 2040271, 3126495, 8967971, 10585400 and 5 more]; ATP.
- TPI1 controls production of glyceraldehyde 3-phosphate.
- ADP reacts with phosphoenolpyruvate.